HTR1A-mediated serotonin signaling via G-alpha-i (inhibitory), inhibiting adenylate cyclase) (Human).
Organism: Homo sapiens
Type: Gene Ontology causal activity model

Steps, upstream to downstream:
1. Gi/o-coupled serotonin receptor activity, enabled by HTR1A [direct assay: PMID 33762731]
   input: GNAI1 [PMID 33762731]
   occurs in: plasma membrane [PMID 22957663]
   part of: adenylate cyclase-inhibiting serotonin receptor signaling pathway [PMID 33762731]
   small-molecule activator (+): serotonin(1+)
   directly positively regulates (+) step 2 (GNAI1 G protein activity) [direct assay: PMID 33762731]
2. G protein activity, enabled by GNAI1 [direct assay: PMID 33762731]
   occurs in: cytoplasmic side of plasma membrane [PMID 17635935]
   part of: adenylate cyclase-inhibiting serotonin receptor signaling pathway [PMID 33762731]
   directly negatively regulates (-) step 3 (ADCY6 adenylate cyclase activity) [sequence similarity: GO_REF:0000024]
3. adenylate cyclase activity, enabled by ADCY6 [direct assay: PMID 17916776, PMID 23842570]
   output: 3',5'-cyclic AMP [PMID 17916776, PMID 23842570]
   part of: adenylate cyclase-inhibiting serotonin receptor signaling pathway [GO_REF:0000024]

Gene products: ADCY6, GNAI1, HTR1A